Relations between molecules in a Homo sapiens pathway from KEGG.
These relations were computed from reaction records, so a cited paper may support only one of the underlying steps.

- Each of 2-Oxo-5-aminovalerate, D-arginine, ammonia, D-ornithine, hydrogen peroxide is consumed under control of DAO.
- Each of 2-Oxo-5-aminovalerate, ammonia, hydrogen peroxide is used to produce D-ornithine.
- D-arginine is used to produce 5-guanidino-2-oxopentanoic acid, ammonia, hydrogen peroxide.
- D-ornithine is used to produce 2-Oxo-5-aminovalerate, ammonia, hydrogen peroxide.
- DAO controls production of 2-Oxo-5-aminovalerate, D-ornithine, ammonia; hydrogen peroxide [PMID 8103425, 9153402, 16141519, 16616139, 17088322]; 5-guanidino-2-oxopentanoic acid [PMID 8103425, 9153402].
- 2-Oxo-5-aminovalerate reacts with ammonia, hydrogen peroxide.
- ammonia reacts with hydrogen peroxide.

Genes (1): DAO
Small molecules (6): 2-Oxo-5-aminovalerate; 5-guanidino-2-oxopentanoic acid; D-arginine; D-ornithine; ammonia; hydrogen peroxide

Pathway: D-Arginine and D-ornithine metabolism
Linked maps: Arginine and proline metabolism; Cyanoamino acid metabolism